Reaction: an oxidized adrenodoxin (MNXM1195) + 2 NADPH (MNXM738702) = 2 NADP(+) (MNXM5) + a reduced  adrenodoxin (MNXM804)
Not balanced or not checked.

The same reaction in each source database:
- ModelSEED: 2 NADP + Reduced adrenodoxin = 2 NADPH + Oxidized adrenodoxin

Names: ferredoxin oxidoreductase; FRDO2r

Source identifiers: ModelSEED rxn10810
MetaNetX MNXR99643
